MTFP1 (mitochondrial fission process 1)
Signalling relations curated in SPIKE. Organism: Homo sapiens.

- Interacts with: CDK4 (IP) [PMID 17353931]; BRF2 (IP) [PMID 17353931]